8-methoxymethyl-3-isobutyl-1-methylxanthine
Mus musculus, Comparative Toxicogenomics Database, MeSH C119531

Interactions in context:
- 8-methoxymethyl-3-isobutyl-1-methylxanthine inhibits the reaction [tert-Butylhydroperoxide results in increased secretion of TNF protein] (PMID 17129690)
